Schematic description of FGF15/19-mediated repression of Cyp27 and Cyp7a1 in cholangiocytes and hepatocytes
FXR-induced secretion of FGF15/19 inhibits CYP27 expression in cholangiocytes through p38 kinase pathway. Dongju Jung, et al. Pflugers Arch. ;466(5):1011-1019. PMC3967003, Fig. 6

Schematic description of FGF15/19-mediated repression of Cyp27 and Cyp7a1 in cholangiocytes and hepatocytes. In cholangiocytes or enterocytes, activated FXR induces expression of FGF15/19, which affects neighboring cholangiocytes and hepatocytes through paracrine signaling. FGF15/19 binds to FGFR4, initiating a signaling to repress Cyp27 expression in cholangiocytes through p38 kinase or Cyp7a1 expression in hepatocytes through JNK
